Reaction: H2O + dGDP <-> Phosphate + dGMP (SABIO-RK)

Escherichia coli: 8-oxo-dGTP diphosphatase (EC 3.6.1.55), mutT (P08337). Source: Multiple enzyme activities of Escherichia coli MutT protein for sanitization of DNA and RNA precursor pools (PMID 15850400).
  - H2O + dGDP => dGMP + Phosphate; cofactor Mg2+; rate law Michaelis-Menten; recombinant; pH 8, 30 °C; concentration(dGDP) 0.0001 to 0.005 M, Vmax 9.833e-05 mol s^-1 g^-1, concentration(Mg2+) 0.008 M, Km(dGDP) 0.00017 M, Vmax/Km(dGDP) 0.5833 l g^-1 s^-1
Homo sapiens: 5'-nucleotidase (EC 3.1.3.5), ACP3 (P15309). Source: The Role of Neuraminic Acid in the Stability and Enzymatic Activity of Acid Phosphatase of the Human Prostate Gland (PMID 5529499).
  - dGDP + H2O => Phosphate + dGMP; tissue prostate; rate law Michaelis-Menten; pH 5.5, 37 °C; Vmax 0.0105 mg/ml, Km(dGDP) 0.003 M
  - dGDP + H2O => dGMP + Phosphate; tissue prostate; rate law Michaelis-Menten; pH 5.5, 37 °C; Km(dGDP) 0.00235 M, Vmax 0.005 mg/ml